Impaired development of, Reproductive organs leads to Reduction, Cumulative fecundity and spawning
Key event relationship 3260, AOP-Wiki
Upstream event: Impaired development of, Reproductive organs
Downstream event: Reduction, Cumulative fecundity and spawning

Part of:
- Estrogen receptor agonism leads to reduced fecundity via increased vitellogenin in the liver (AOP 537)